# CadR regulon

Organism: Corynebacterium urealyticum DSM 7109
Source: RegPrecise 3
Regulator type: Transcription factor
Regulation mode: repressor
Size: 2 genes in 1 operons
Method: comparative genomics reconstruction; positions are relative to the first gene's start codon

Regulated operons:
- cadR-cadA. Sites: TTCAGTGCGTGTTGAA at -46 (score 4.6); TTCAGTGGATACTGTA at -27 (score 4.9); TTCAGCACATGCTGAC at -8 (score 6). Genes: cadR (cur_0636): Predicted cadmium resistance transcriptional regulator CdrR, ArsR family; cadA (cur_0635): Predicted cadmium-transporting ATPase.

Biological process: Cadmium resistance
Effector: Cadmium, ion (Cd2+)
Regulator family: ArsR
Regulator locus tag: cur_0636
Regulog: CadR - Corynebacteriaceae
